# PRDX4
Organism: Homo sapiens
Identifier: Q13162
Protein name: Peroxiredoxin-4

Regulation collected from pathway and interaction resources:
KDM2B (Lysine-specific demethylase 2B) activates PRDX4 [SPIKE; PMID 18838535]
Signalling regulators without a cited paper, each inhibits PRDX4: TNFSF10 [Wang]
Small molecules without a cited paper, each acts on PRDX4: 148124 [CancerDrugsDB]
Binding partners, no direction known: LBP [InnateDB, IntAct, Lit-BM-17; PMID 21988832]; PRDX1 [HINT, HPRD, Lit-BM-17, SPIKE; PMID 33961781, 9388242, 21988832, 16189514]; PRDX4 [HINT, HPRD, Lit-BM-17; PMID 21916849, 21994946, 25793542, 27642162, 37289586, 9388242]; TBXA2R [Lit-BM-17, SPIKE; PMID 17644091]

Intercellular roles and location: ecm, extracellular, intracellular